Pathway figure: Extrinsic and intrinsic pathways of apoptosis
Paper: Molecular mechanisms underlying cyclophosphamide-induced ovarian injury and protective strategies. Ehab E. Sharata, et al. Naunyn Schmiedebergs Arch Pharmacol. 2025 Sep 12;399(2). PMC12901320, F2

Caption: Extrinsic and intrinsic pathways of apoptosis. This figure illustrates the two main pathways of apoptosis. The extrinsic pathway (left) is initiated by death ligands binding to death receptors, leading to the formation of DISC and subsequent caspase-3 activation. The intrinsic pathway (right) involves mitochondrial dysfunction triggered by cellular stress, resulting in cytochrome c release, apoptosome formation, and caspase-3 cascade activation
